Pentostatin
Rattus norvegicus, Comparative Toxicogenomics Database, MeSH D015649

Effects on cell and tissue processes:
- Pentostatin inhibits the reaction [Puromycin Aminonucleoside results in increased apoptotic process], in Kidney Glomerulus, Epithelial Cells, Cells, Cultured (PMID 11522446)
- Pentostatin inhibits the reaction [Puromycin Aminonucleoside results in increased protein lipoylation], in Kidney Glomerulus, Epithelial Cells, Cells, Cultured (PMID 11522446)
